A lipid-related gene of Arabidopsis thaliana (LIPID MAPS Proteome Database).

Summary: encodes a desulfoglucosinolate sulfotransferase, involved in the final step of glucosinolate core structure biosynthesis. Has a broad-substrate specificity with different desulfoglucosinolates, the best substrate is indole-3-methyl-dsGS, followed by benzyl-dsGS. Expression was induced by wounding, jasmonate and ethylene stimulates.
Similarity: Belongs to the sulfotransferase 1 family.
GO function: sulfotransferase activity (IEA)
Domains: P-loop containing nucleoside triphosphate hydrolase; Sulfotransferase domain

The entry described above is SOT16, desulfo-glucosinolate sulfotransferase 16 (Arabidopsis thaliana).